hand2 (ZFIN:ZDB-GENE-000511-1)
Organism: Danio rerio
Type: Gene Ontology causal activity model

Annotated activities:
- hand2 acts causally upstream of or within embryonic viscerocranium morphogenesis [PMID 20573696]
- hand2 acts causally upstream of or within proepicardium development [PMID 20413782]
- hand2 acts causally upstream of or within noradrenergic neuron differentiation [PMID 17008447]
- hand2 acts causally upstream of or within thyroid gland development [PMID 17611226]
- hand2 acts causally upstream of or within polarized epithelial cell differentiation [PMID 15786591]
- hand2 acts causally upstream of or within embryonic pectoral fin morphogenesis [PMID 10821756]
- hand2 acts causally upstream of or within cardiogenic plate morphogenesis [PMID 10821756]
- hand2 acts causally upstream of or within sympathetic nervous system development [PMID 17008447]
- hand2 acts causally upstream of or within cardioblast differentiation [PMID 17681136]
- hand2 acts causally upstream of or within cardiocyte differentiation [PMID 15786591]
- hand2 acts causally upstream of or within embryonic heart tube formation [PMID 10821756]
- hand2 acts causally upstream of or within heart morphogenesis [PMID 30355621]
- hand2 acts causally upstream of or within cardiac muscle cell differentiation [PMID 19607825]
- hand2 acts causally upstream of or within determination of intestine left/right asymmetry [PMID 20627079]
- hand2 acts causally upstream of or within heart contraction [PMID 17637246]
- hand2 acts causally upstream of or within heart looping [PMID 27077543]